NSMCE3: pathway-derived functional interactions
Reactome functional interaction network. Organism: Homo sapiens.

- NSMCE3 acts on [catalysis] RAD21, SMC1A, SMC3, STAG1, STAG2, SUMO1, UBE2I.
- NSMCE3 is functionally linked, without direction, to [same complex, shared input] NGF, NGFR, SORT1.
- NSMCE3 is functionally linked, without direction, to [same complex] E2F1, EID3, NSMCE1, NSMCE2, NSMCE4A, SMC5, SMC6.